Therapeutic targets identified in clinical and pre-clinical studies for ESR1 mutant breast cancer
ESR1 mutations and therapeutic resistance in metastatic breast cancer: progress and remaining challenges. Sarah K. Herzog, et al. Br J Cancer. 2022 Feb 1;126(2):174-186. PMC8770568, F1

Therapeutics are identified in red. Targeting of the PI3K pathway can be achieved through upstream IGF1-R inhibition, direct PI3K inhibition, or downstream inhibition of mTOR or metabolic functions. The ER biomodulator BHPI both inhibits ER and stimulates the UPR to facilitate cell death. The small-molecular inhibitor ER-148 stimulates ubiquitination of ER via recruitment of E3-ligase. The ER co-activator SRC3 can be disrupted by the SRC inhibitor SI-2. Modulation of the cell cycle is an effective strategy that acts by inducing cell cycle arrest by inhibition of CDK4/6. Epigenetic modification of acetylation may be an effective strategy to inhibit HDACs or BET proteins. In addition, clinical trials are currently evaluating the efficacy of oral SERDs and next-generation SERMs to expand endocrine therapy options in ESR1 mutant breast cancer. ER oestrogen receptor, SERD selective oestrogen receptor degrader, Ub ubiquitin, NG SERMs next-generation selective oestrogen receptor modulators, IGF1-R insulin-like growth factor 1 receptor, CDK cyclin-dependent kinase, UPR unfolded protein response, SRC3 steroid receptor co-activator 3, CoA co-activator, HDAC histone deacetylase, BET bromodomain and extra-terminal motif protein, PI3K phosphoinositide 3-kinase, AKT protein kinase B, mTOR mammalian target of rapamycin, BCL-2 B-cell lymphoma 2, Ac acetylation.

Automatic matches of the figure's words to Homo sapiens gene names (unchecked): CDK6, CDK4, IGF1, IGF1R, MTOR
